# glucosamine kinase
KEGG ortholog K18676
Symbol: gspK
EC: 2.7.1.8

[Reactions catalysed]
- ATP + D-Glucosamine <=> ADP + D-Glucosamine 6-phosphate (R01961)

[Pathways]
- Amino sugar and nucleotide sugar metabolism (map00520)
- Metabolic pathways (map01100)

[Functional classification]
- Enzymes > 2. Transferases > 2.7  Transferring phosphorus-containing groups > 2.7.1  Phosphotransferases with an alcohol group as acceptor > 2.7.1.8  glucosamine kinase

[Cross-references]
- COG: COG2971
- GO: 0047931

[References]
- Park JK et al. Isolation of a glucosamine-specific kinase, a unique enzyme of Vibrio cholerae. J Biol Chem 277:15573-8 (2002) doi:10.1074/jbc.M107953200
